Relations of Homo sapiens MCRS1 in Comparative Toxicogenomics Database, through Pathway Commons
Pathway Commons computed the links between genes from records about chemicals. Many just mean that two genes share a chemical or a treatment in the cited papers.

MCRS1 has its expression controlled by INS [PMID 28628672].
MCRS1 is affected by 2-methylcholine [PMID 21179406]; 3-isobutyl-1-methyl-7H-xanthine [PMID 28628672]; Aroclor 1254 [PMID 16934159]; CGP 52608 [PMID 28238834]; FR900359 [PMID 37730182]; Selenium [PMID 19244175]; Vitamin E [PMID 19244175]; aflatoxin B1 [PMID 27153756, 30157460]; bisphenol F [PMID 28628672]; caffeine [PMID 35688186]; cannabidiol [PMID 27918106]; cobalt dichloride [PMID 19376846]; dexamethasone [PMID 28628672]; diuron [PMID 35967413]; indometacin [PMID 28628672]; lead(0) [PMID 28903495]; silicon dioxide [PMID 25351596]; sunitinib [PMID 31533062]; tert-butyl hydroperoxide [PMID 15336504]; trichostatin A [PMID 28542535]; urethane [PMID 28818685]; valproic acid [PMID 21427059, 29154799].
MCRS1 is in a complex with RORA.